Organism: Escherichia coli O55:H7 (strain CB9615 / EPEC)

Member: GDP-4-keto-6-deoxy-D-mannose 3-dehydratase, gene colD (G2583_2551), UniProt D3QY10, EC 4.2.1.168
  GDP-4-dehydro-alpha-D-rhamnose + L-glutamate = GDP-4-dehydro-3,6-dideoxy-alpha-D-mannose + 2-oxoglutarate + NH4(+) [RHEA:49488] PMID:17997582, PMID:18045869
  Cofactors: pyridoxal 5'-phosphate
  Location: Cell membrane; Single-pass membrane protein
  Function: Involved in the biosynthesis of L-colitose, a 3,6-dideoxyhexose present in the O-antigen region of lipopolysaccharides (LPS), where it serves as an antigenic determinant and is vital for bacterial defense and survival. Catalyzes the removal of the C3'-hydroxyl group from GDP-4-keto-6-deoxy-D-mannose via a combined transamination-deoxygenation reaction. The catalysis is initiated by a transamination step in which pyridoxal 5'-phosphate (PLP) is converted to pyridoxamine 5'-phosphate (PMP) in the presence of L-glutamate. This coenzyme then forms a Schiff base with GDP-4-keto-6-deoxy-D-mannose and the resulting adduct undergoes a PMP-mediated beta-dehydration reaction to give a sugar enamine intermediate, which after tautomerization and hydrolysis to release ammonia yields GDP-4-keto-3,6-dideoxy-D-mannose as a product. In vitro, is able to catalyze the formation of GDP-4-keto-3,6-dideoxymannose using GDP-perosamine rather than GDP-4-keto-6-deoxymannose as a substrate, with no need of glutamate.
  Evidence for the pathway: curator inference (PMID:18045869)

Pathway: GDP-L-colitose biosynthesis (nucleotide-sugar metabolism) in Escherichia coli O55:H7 (strain CB9615 / EPEC).
